Reaction: ATP + D-ddCMP <-> ADP + D-ddCDP (SABIO-RK)

Homo sapiens: UMP/CMP kinase (EC 2.7.4.14), CMPK1 (P30085). Source: Characterization of human UMP/CMP kinase and its phosphorylation of D- and L-form deoxycytidine analogue monophosphates (PMID 11912132).
  - D-ddCMP + ATP => D-ddCDP + ADP; rate law Michaelis-Menten; recombinant; pH 7.5, 37 °C; Km(D-ddCMP) 0.000272 ± 5.3e-05 M, concentration(D-ddCMP) 0 to 0.005 M, concentration(ATP) 0.001 M, Vmax 5.5e-05 ± 1.1e-05 mol s^-1 g^-1